# chromopyrrolic acid synthase
KEGG ortholog K20076
Symbol: staD

Reactions catalysed:
  2 IPA imine <=> Chromopyrrolate (R11120)

Pathways:
  Staurosporine biosynthesis (map00404)
  Metabolic pathways (map01100)
  Biosynthesis of secondary metabolites (map01110)

Modules:
  Staurosporine biosynthesis, tryptophan => staurosporine (M00805)

References:
  Asamizu S et al. Direct formation of chromopyrrolic acid from indole-3-pyruvic acid by StaD, a novel hemoprotein in indolocarbazole biosynthesis. Tetrahedron Lett 47:473-475 (2006) doi:10.1016/j.tetlet.2005.11.061
